SBML model, repository sybila/bn-ck-analysis: Cholesterol Regulatory Pathway (part 2 of 2)

Publication: PMID 19025648

BACKGROUND: Qualitative dynamics of small gene regulatory networks have been studied in quite some details both with synchronous and asynchronous analysis. However, both methods have their drawbacks: synchronous analysis leads to spurious attractors and asynchronous analysis lacks computational efficiency, which is a problem to simulate large networks. We addressed this question through the analysis of a major biosynthesis pathway. Indeed the cholesterol synthesis pathway plays a pivotal role in dislypidemia and, ultimately, in cancer through intermediates such as mevalonate, farnesyl pyrophosphate and geranyl geranyl pyrophosphate, but no dynamic model of this pathway has been proposed until now. RESULTS: We set up a computational framework to dynamically analyze large biological networks. This framework associates a classical and computationally efficient synchronous Boolean analysis with a newly introduced method based on Markov chains, which identifies spurious cycles among the results of the synchronous simulation. Based on this method, we present here the results of the analysis of the cholesterol biosynthesis pathway and its physiological regulation by the Sterol Response Element Binding Proteins (SREBPs), as well as the modeling of the action of statins, inhibitor drugs, on this pathway. The in silico experiments show the blockade of the cholesterol endogenous synthesis by statins and its regulation by SREPBs, in full agreement with the known biochemical features of the pathway. CONCLUSION: We believe that the method described here to identify spurious cycles opens new routes to compute large and biologically relevant models, thanks to the computational efficiency of synchronous simulation. Furthermore, to the best of our knowledge, we present here the first dynamic systems biology model of the human cholesterol pathway and several of its key regulatory control elements, hoping it would provide a good basis to perform in silico experiments and confront the resulting properties with published and experimental data. The model of the cholesterol pathway and its regulation, along with Boolean formulae used for simulation are available on our web site http://Bioinformaticsu613.free.fr. Graphical results of the simulation are also shown online. The SBML model is available in the BioModels database http://www.ebi.ac.uk/biomodels/ with submission ID: MODEL0568648427.

- HMG_CoA: symbol S_25; initial 0; levels 0-1. 3-hydroxy-3-methylglutaryl-coenzyme A Molecular Formula: C
- Lanosterol: symbol S_26; initial 0; levels 0-1. Lanosterol Molecular Formula: C
- mSREBP: symbol S_27; initial 0; levels 0-1. SREBP (mostly SREBP2 but to a lesser degree SREBP1) Sterol regulatory element-binding protein 1 (Homo sapiens), UniProt ID:P36956 Sterol regulatory element-binding protein 2 (Homo sapiens),
- Farnesyl_pyrophosphate: symbol S_28; initial 0; levels 0-1. farnesyl pyrophosphate Molecular Formula: C
- Septdehydrocholesterol: symbol S_29; initial 0; levels 0-1. 7-dehydrocholesterol Molecular Formula: C
- Cyp51: symbol S_30; initial 0; levels 0-1. Lanosterol 14-alpha demethylase UniProt ID: Q16850
- HMG_CoA_Synthase: symbol S_31; initial 0; levels 0-1. Can occur in the mitochondria or in the cytoplasm: Hydroxymethylglutaryl-CoA synthase, mitochondrial (Homo sapiens), UniProt ID: P54868 Hydroxymethylglutaryl-CoA synthase, cytoplasmic (Homo sapiens
- Cholesterol: symbol S_32; initial 0; levels 0-1. Important biological molecule and precursor to vitamins and steroids. PubChem ID:5997
- Statins: symbol S_33; initial 0; levels 0-1. A family of drugs that are HMG-CoA reductase inhibitors that lower cholesterol by inhibiting the enzyme HMG-CoA reductase, which is rate-limiting in the cholesterol synthesis pathway [1]. A potent example of a statin is: Lovastatin,
- Acetyl_CoA_acetyltransferase_RNA: symbol S_34; initial 0; levels 0-1. RNA transcript from either Mitochondrial: ACAT1

Logical rules
- Insig_SREBP_SCAP: level 1 if not (S_32 = 1); otherwise 0
   inputs: Cholesterol (inhibits)
   Cholesterol is a negative regulator of Insig SREBP-SCAP [1].
- HMG_CoA_Reductase: level 1 if S_22 = 1 and not (S_33 = 1); otherwise 0
   inputs: Statins (inhibits), HMG_CoA_Reductase_RNA (activates)
   HMG CoA reductase RNA activates HMG CoA reductase; statins deactivates HMG CoA reductase and is dominant over HMG CoA reductase RNA [1].
- HMG_CoA_Synthase_RNA: level 1 if S_16 = 1; otherwise 0
   inputs: HMG_CoA_Synthase_gene (activates)
   HMG synthase gene activates HMG CoA synthase RNA [1].
- Dimethyl_allyl_pyrophosphate: level 1 if S_14 = 1; otherwise 0
   inputs: Isopentenyl_pyrophosphate (activates)
   Isopentenyl pyrophosphate activates dimethyl allylpyrophosphate [1].
- Acetyl_CoA_acetyltransferase_gene: level 1 if S_27 = 1; otherwise 0
   inputs: mSREBP (activates)
   Mature SREBP activates the acetyl CoA acetyltransferase gene [1].
- Acetoacetyl_CoA: level 1 if S_7 = 1 and S_15 = 1; otherwise 0
   inputs: Acetyl_CoA_acetyltransferase (activates), Acetyl_CoA (activates)
   Acetyl CoA and acteyl CoA acetyltransferase activate Acetoacetyl CoA [1].
- Acetyl_CoA: level 1 if S_7 = 1; otherwise 0
   inputs: Acetyl_CoA (activates)
   Acetyl CoA activates itself [1].
- pSREBP: level 1 if S_13 = 1; otherwise 0
   inputs: SREBP_SCAP (activates)
   SREBP SCAP activates premature SREBP [1].
- FPP_Synthase: level 1 if S_24 = 1; otherwise 0
   inputs: FPP_Synthase_RNA (activates)
   FPP synthase RNA activates FPP synthase [1]
- Cyp51_RNA: level 1 if S_23 = 1; otherwise 0
   inputs: Cyp51_gene (activates)
   The CYP 51 gene activates CYP 51 mRNA [1].
- Geranyl_pyrophosphate: level 1 if S_4 = 1 or S_14 = 1; otherwise 0
   inputs: Isopentenyl_pyrophosphate (activates), Dimethyl_allyl_pyrophosphate (activates)
   Dimethyl allyl pyrophosphate and isopentenyl pyrophosphate activate geranyl pyrophosphate [1].
- HMG_CoA_Reductase_gene: level 1 if S_27 = 1; otherwise 0
   inputs: mSREBP (activates)
   Mature SREBP activates HMG CoA reductase gene [1].
- SREBP_SCAP: level 1 if S_1 = 1 and not (S_33 = 1); otherwise 0
   inputs: Statins (inhibits), Insig_SREBP_SCAP (activates)
   Insig SREBP-SCAP activates SREBP-SCAP; statins inactivate SREBP-SCAP and dominate over insig SREBP-SCAP [1].
- Isopentenyl_pyrophosphate: level 1 if S_18 = 1; otherwise 0
   inputs: Mevalonyl_pyrophosphate (activates)
   Mevalonyl pyrophosphate actives isopentenyl pyrophosphate [1].
- Acetyl_CoA_acetyltransferase: level 1 if S_34 = 1; otherwise 0
   inputs: Acetyl_CoA_acetyltransferase_RNA (activates)
   Acetyl_CoA_acetyltransferase_RNA positively regulates Acetyl_CoA_acetyltransferase [1, 2, 3, 4]
- HMG_CoA_Synthase_gene: level 1 if S_27 = 1; otherwise 0
   inputs: mSREBP (activates)
   Mature SREBP activates HMG CoA synthase gene [4].
- Mevalonic_Acid: level 1 if S_25 = 1 and S_2 = 1; otherwise 0
   inputs: HMG_CoA_Reductase (activates), HMG_CoA (activates)
   HMG-CoA reductase and HMG-CoA activates mevalonic acid [1].
- Mevalonyl_pyrophosphate: level 1 if S_17 = 1; otherwise 0
   inputs: Mevalonic_Acid (activates)
   Mevalonic acid activates mevalonyl pyrophosphate [1].
- Desmosterol: level 1 if S_26 = 1; otherwise 0
   inputs: Lanosterol (activates)
   Lanosterol activates desmosterol [1].
- Squaline: level 1 if S_28 = 1; otherwise 0
   inputs: Farnesyl_pyrophosphate (activates)
   Farnesyl pyrophosphate activates squaline [1].
- FPP_Synthase_gene: level 1 if S_27 = 1; otherwise 0
   inputs: mSREBP (activates)
   Mature SREBP activates FPP synthase gene [1].
- HMG_CoA_Reductase_RNA: level 1 if S_12 = 1; otherwise 0
   inputs: HMG_CoA_Reductase_gene (activates)
   HMG CoA reductase gene activates HMG CoA reductase [1].
- Cyp51_gene: level 1 if S_27 = 1; otherwise 0
   inputs: mSREBP (activates)
   Mature SREBP activates the cyp 51 gene [1].
- FPP_Synthase_RNA: level 1 if S_21 = 1; otherwise 0
   inputs: FPP_Synthase_gene (activates)
   FPP synthase gene activates FPP synthase RNA [1].
- HMG_CoA: level 1 if S_6 = 1 and S_31 = 1 and S_7 = 1; otherwise 0
   inputs: HMG_CoA_Synthase (activates), Acetyl_CoA (activates), Acetoacetyl_CoA (activates)
   Acetoacetyl CoA activates HMG CoA when acetyl CoA and HMG CoA synthase are active [1].
- Lanosterol: level 1 if S_20 = 1; otherwise 0
   inputs: Squaline (activates)
   Squalene actives lanosterol [1].
- mSREBP: level 1 if S_8 = 1; otherwise 0
   inputs: pSREBP (activates)
   Premature SREBP activates mature SREBP [1].
- Farnesyl_pyrophosphate: level 1 if S_11 = 1 and not (S_9 = 1); otherwise 0
   inputs: Geranyl_pyrophosphate (activates), FPP_Synthase (inhibits)
   Farnesyl pyrophosphate is activated when geranyl pyrophosphate is active and not FPP synthase [1].
- Septdehydrocholesterol: level 1 if S_26 = 1; otherwise 0
   inputs: Lanosterol (activates)
   Lanosterol activates septdehydrocholesterol [1].
- Cyp51: level 1 if S_10 = 1; otherwise 0
   inputs: Cyp51_RNA (activates)
   The cyp 51 mRNA activates the cyp 51 protein [1].
- HMG_CoA_Synthase: level 1 if S_3 = 1; otherwise 0
   inputs: HMG_CoA_Synthase_RNA (activates)
   HMG CoA synthase RNA activates HMG CoA synthase [1].
- Cholesterol: level 1 if S_29 = 1 or S_19 = 1; otherwise 0
   inputs: Desmosterol (activates), Septdehydrocholesterol (activates)
   Desmosterol or sepdehydrocholesterol activate cholesterol [1].
- Statins: level 1 if S_33 = 1; otherwise 0
   inputs: Statins (activates)
   Statins activate themselves in this model [1].
- Acetyl_CoA_acetyltransferase_RNA: level 1 if S_5 = 1; otherwise 0
   inputs: Acetyl_CoA_acetyltransferase_gene (activates)
   Acetyl CoA acetyltransferase gene activates its mRNA product [1].